pathway: Potassium metabolism

ModelSEED model template for fungi. Each reaction is followed by the functional roles that bring it into a model.

H2O [inside] + ATP [inside] + K+ [outside] => ADP [inside] + Phosphate [inside] + H+ [inside] + K+ [inside] (rxn10168; conditional)
  requires: Potassium-transporting ATPase B chain (EC 3.6.3.12) (TC 3.A.3.7.1) OR Potassium-transporting ATPase A chain (EC 3.6.3.12) (TC 3.A.3.7.1) OR Potassium-transporting ATPase C chain (EC 3.6.3.12) (TC 3.A.3.7.1)